MNXR157590: Galactolipid galactosyltransferase(20:5(5Z,8Z,11Z,14Z,17Z)/16:1(9Z))

Reaction: 1,2-Diacyl-sn-glycerol(18:1(9Z)/16:2(9Z,12Z)) + Digalactosyl-diacylglycerol(20:5(5Z,8Z,11Z,14Z,17Z)/16:1(9Z)) = 1,2-Diacyl-3-O-galactosyl-sn-glycerol(18:1(9Z)/16:2(9Z,12Z)) + 1,2-Diacyl-3-O-galactosyl-sn-glycerol(20:5(5Z,8Z,11Z,14Z,17Z)/16:1(9Z))
Not balanced or not checked.
Compounds:
- 1,2-Diacyl-sn-glycerol(18:1(9Z)/16:2(9Z,12Z)) (MNXM1091542; biggM:12dgr1819Z162n4)
- Digalactosyl-diacylglycerol(20:5(5Z,8Z,11Z,14Z,17Z)/16:1(9Z)) (MNXM1092845; biggM:dgdg205n31619Z)
- 1,2-Diacyl-3-O-galactosyl-sn-glycerol(18:1(9Z)/16:2(9Z,12Z)) (MNXM1093374; biggM:mgdg1819Z162n4)
- 1,2-Diacyl-3-O-galactosyl-sn-glycerol(20:5(5Z,8Z,11Z,14Z,17Z)/16:1(9Z)) (MNXM1093378; biggM:mgdg205n31619Z)

The same reaction in each source database:
- BiGG GGGT_EPA_HDE_11_h (Galactolipid galactosyltransferase(20:5(5Z,8Z,11Z,14Z,17Z)/16:1(9Z))): Digalactosyl-diacylglycerol(20:5(5Z,8Z,11Z,14Z,17Z)/16:1(9Z)) + 1,2-Diacyl-sn-glycerol(18:1(9Z)/16:2(9Z,12Z)) = 1,2-Diacyl-3-O-galactosyl-sn-glycerol(20:5(5Z,8Z,11Z,14Z,17Z)/16:1(9Z)) + 1,2-Diacyl-3-O-galactosyl-sn-glycerol(18:1(9Z)/16:2(9Z,12Z))
